Glycine biosynthesis in Mycobacterium avium (strain 104)

Class: Amino-acid biosynthesis

Sub-pathway: glycine from L-serine
Step 1 of 1: Serine hydroxymethyltransferase, gene glyA (MAV_1215), UniProt A0QC23, EC 2.1.2.1
  (6R)-5,10-methylene-5,6,7,8-tetrahydrofolate + glycine + H2O = (6S)-5,6,7,8-tetrahydrofolate + L-serine [RHEA:15481]
  Cofactors: pyridoxal 5'-phosphate
  Location: Cytoplasm
  Function: Catalyzes the reversible interconversion of serine and glycine with tetrahydrofolate (THF) serving as the one-carbon carrier. This reaction serves as the major source of one-carbon groups required for the biosynthesis of purines, thymidylate, methionine, and other important biomolecules. Also exhibits THF-independent aldolase activity toward beta-hydroxyamino acids, producing glycine and aldehydes, via a retro-aldol mechanism.
  Evidence for the pathway: by sequence model
